gamma-butyrobetaine
Mus musculus, Comparative Toxicogenomics Database, MeSH C002889

Interactions in context:
- IDH2 protein mutant form results in increased abundance of gamma-butyrobetaine (PMID 27469509)
- Triazines inhibits the reaction [IDH2 protein mutant form results in increased abundance of gamma-butyrobetaine] (PMID 27469509)
